Drug: Sulfacetamide (USP/INN)
KEGG drug D05947

[Properties]
  Formula: C8H10N2O3S
  Exact mass: 214.0412
  Mol weight: 214.24

[Efficacy]
  Antibacterial, Folic acid biosynthesis inhibitor

[Targets]
  dihydropteroate synthase

[Pathways of the targets]
  Folate biosynthesis (ko00790)

[Class]
  Antibacterial
  DG01787  Sulfonamide antibacterial
  DG01784  Short-acting sulfonamide

[Classification]
  Anatomical Therapeutic Chemical (ATC) classification > D DERMATOLOGICALS > D10 ANTI-ACNE PREPARATIONS > D10A ANTI-ACNE PREPARATIONS FOR TOPICAL USE > D10AF Antiinfectives for treatment of acne > D10AF06 Sulfacetamide
  Anatomical Therapeutic Chemical (ATC) classification > S SENSORY ORGANS > S01 OPHTHALMOLOGICALS > S01A ANTIINFECTIVES > S01AB Sulfonamides > S01AB04 Sulfacetamide
  Drug groups > Antibacterial > DG01787  Sulfonamide antibacterial > DG01784  Short-acting sulfonamide > DG01124  Sulfacetamide
  Antimicrobials > Antibacterials > Folic acid biosynthesis inhibitor > Short-acting sulfonamide

[Comment]
  Sulfonamide
  Component of Trysul (TN)
  ATC code: D10AF06 S01AB04
  Chemical structure group: DG01124
  Product (DG01124): D00871<US>

[Cross-references]
  CAS: 144-80-9
  PubChem: 47207605
  ChEBI: 63845
  LigandBox: D05947
  NIKKAJI: J8.635E
